Operon: fnr
Species: Escherichia coli K-12 MG1655
Database: RegulonDB 14.5
Location: 1398774-1399526, reverse strand
Promoter sequences: the transcription start is the capital letter

Genes in order:
1. fnr (b1334): DNA-binding transcriptional dual regulator FNR

Transcription units:
- fnr, from promoter fnrp (sigma70), start -26 from fnr, sequence ctctgctgttaaggtttgcttagacttacttgctccctaaaaagatgttaaaattgacaaAtatcaattacggcttgagca; activated by IHF; repressed by [2Fe-2S] cluster, ArcA-phosphorylated, FNR. Unrated evidence, PMID 6292868, 6759613, 23274360, 21272324, 23563322.
